# RACK1 (receptor for activated C kinase 1)

Organism: Homo sapiens
Source: UbiBrowser, known E3 ligase substrates

E3 family: Other

Substrates (2):
- HIF1A (hypoxia inducible factor 1 subunit alpha): RACK1 competes with HSP90 for binding to HIF-1alpha and is required for O(2)-independent and HSP90 inhibitor-induced degradation of HIF-1alpha.; PMID 17244529
- CLEC1B (C-type lectin domain family 1 member B): PMID 19785988
